Reaction: 1,2-Diacyl-sn-glycerol(16:0/20:5(5Z,8Z,11Z,14Z,17Z)) + Phosphatidylcholine(18:0/16:0) = 1-18:0-2-lysophosphatidylcholine + Triacylglycerol (16:0/20:5(5Z,8Z,11Z,14Z,17Z)/16:0)
Not balanced or not checked.
Compounds:
- 1,2-Diacyl-sn-glycerol(16:0/20:5(5Z,8Z,11Z,14Z,17Z)) (MNXM1091517; biggM:12dgr160205n3)
- Phosphatidylcholine(18:0/16:0) (MNXM1093749; biggM:pc180160)
- 1-18:0-2-lysophosphatidylcholine (MNXM1091651; biggM:1agpc180)
- Triacylglycerol (16:0/20:5(5Z,8Z,11Z,14Z,17Z)/16:0) (MNXM1094180; biggM:tag160205n3160)

The same reaction in each source database:
- BiGG: 1-18:0-2-lysophosphatidylcholine + Triacylglycerol (16:0/20:5(5Z,8Z,11Z,14Z,17Z)/16:0) = 1,2-Diacyl-sn-glycerol(16:0/20:5(5Z,8Z,11Z,14Z,17Z)) + Phosphatidylcholine(18:0/16:0)

Names: Phospholipid: diacylglycerol acyltransferase (16:0/20:5(5Z,8Z,11Z,14Z,17Z)/16:0)

Source identifiers: BiGG PLDAGAT_PALM_EPA_PALM_PC_4_c
MetaNetX MNXR161967
